Regulon: MOCO_RNA_motif regulon
Species: Clostridium scindens ATCC 35704
Database: RegPrecise 3
Biological process: Molybdopterin biosynthesis; Molybdenum homeostasis
Effector: Molybdenum
Regulator family: RF01055
Regulog: MOCO_RNA_motif - Clostridiaceae
Regulator type: RNA regulatory element
Size: 13 genes in 2 operons
Method: comparative genomics reconstruction; positions are relative to the first gene's start codon

Regulated operons:
- fdx-aorA-moaD-CLOSCI_03471-CLOSCI_03472-fdx-moaA-moaB. Element: AAGTAAATAAACTCC... at -175 (score 43.1). Genes: fdx (CLOSCI_03468): Ferredoxin; aorA (CLOSCI_03469): Tungsten-containing aldehyde:ferredoxin oxidoreductase (EC 1.2.7.5); moaD (CLOSCI_03470): hypothetical protein; CLOSCI_03471: hypothetical protein; CLOSCI_03472: hypothetical protein; fdx (CLOSCI_03473): Ferredoxin; moaA (CLOSCI_03474): Molybdenum cofactor biosynthesis protein MoaA; moaB (CLOSCI_03475): Molybdenum cofactor biosynthesis protein MoaB @ Molybdopterin biosynthesis Mog protein, molybdochelatase.
- tupA-tupB-tupC-moeA-moeA2. Element: CAATTGCAGGAATTC... at -220 (score 66.1). Genes: tupA (CLOSCI_03477): ABC-type tungstate transport system, periplasmic binding protein; tupB (CLOSCI_03478): ABC-type tungstate transport system, permease protein; tupC (CLOSCI_03479): ABC-type tungstate transport system, ATP-binding protein; moeA (CLOSCI_03480): Molybdopterin biosynthesis protein MoeA; moeA2 (CLOSCI_03481): Molybdopterin biosynthesis protein MoeA / Periplasmic molybdate-binding domain.
